fluorexon
Echinometra lucunter, Comparative Toxicogenomics Database, MeSH C007740

Effects on cell and tissue processes:
- [Verapamil results in decreased xenobiotic export from cell] which results in decreased export of fluorexon, in Embryo, Nonmammalian, Cells (PMID 26616279)
